An enzyme

Reaction:
  2 sulochrin + O2 = 2 (-)-bisdechlorogeodin + 2 H2O

Reactions in KEGG:
  Oxygen + 2 Sulochrin <=> 2 (-)-Bisdechlorogeodin + 2 H2O (R00061)

Substrates:
  sulochrin; O2

Products:
  (-)-bisdechlorogeodin; H2O

This enzyme is sulochrin oxidase [(-)-bisdechlorogeodin-forming].
EC 1.21.3.5
Class: Oxidoreductases > Catalysing the reaction X-H + Y-H = X-Y > With oxygen as acceptor
Systematic name: sulochrin:oxygen oxidoreductase (cyclizing, (-)-specific)
Also called: sulochrin oxidase

Comment:
  Also acts on several diphenols and phenylenediamines, but has low affinity for these substrates. Involved in the biosynthesis of mould metabolites related to the antibiotic griseofulvin.

History:
  EC 1.21.3.5 created 1986 as EC 1.10.3.8, transferred 2002 to EC 1.21.3.5

References:
  Nordlov H and Gatenbeck S. Enzymatic synthesis of (+)- and (-)-bisdechlorogeodin with sulochrin oxidase from Penicillium frequentans and Oospora sulphurea-ochracea. Arch Microbiol 131:208-11 (1982) PMID:7049104
